Histidine metabolism in Salmonella enterica subsp. enterica serovar Typhimurium str. LT2
Subsystem of STM_v1_0, a genome-scale metabolic model of Salmonella enterica subsp. enterica serovar Typhimurium str. LT2. It holds 1 reaction.

1. Urocanase (URCN), EC 4.2.1.49
   H2O + Urocanate => 4-Imidazolone-5-propanoate  (cytosol) Closed in the default model.